Pathway figure: Structural basis for cyclopropanation by a unique enoyl-acyl carrier protein reductase
Paper: Structural basis for cyclopropanation by a unique enoyl-acyl carrier protein reductase. Dheeraj Khare, et al. Structure. ;23(12):2213-2223. PMC4670573, F1

Caption: A. Highly similar regions of the curacin and jamaicamaide biosynthetic pathways. The HCS cassette proteins (green), triple-ACP (purple), halogenase (yellow), enoylreductase (red) and flanking regions (blue, brown) are shown for CurA-CurF and the homologous region in JamE-JamJ, with sequence identities below. KS, ketosynthase; AT, acyl transferase; Hal, halogenase; ACP, acyl carrier protein; HCS, HMG-ACP synthase; ECH1 and ECH2, enoyl-CoA hydratases; and ER, enoyl reductase.B. Divergence in the biosynthetic pathways of curacin A and jamaicamaide A. In both pathways, CurA (or JamE) Hal chlorinates S-HMG-ACP, and CurE (or JamI) ECH1 dehydrates the chlorinated product. The Cur and Jam pathways diverge at the β-branching ECH2 step, where the CurF ECH2 forms an α-β double bond and the Jam ECH2 a β-γ double bond. The CurF ER then catalyzes cyclopropane ring formation. JamJ ER is unreactive towards the JamJ ECH2 product, however it reduces the CurF ECH2 product. CurK ER is a canonical PKS ER in the curacin A biosynthetic pathway, catalyzing reduction of an α-β double bond.C. Canonical ER reductase reaction. Hydride transfer from the cofactor NADPH to the β carbon of the unsaturated substrate is followed by protonation at the α carbon atom.D. CurF ER cyclopropanation. The unique CurF ER catalyzes the NADPH-dependent nucleophilic displacement of chloride to form the strained cyclopropane ring, presumably by a mechanism analogous to the canonical enoyl reduction ().
